gangliotriaosylceramide-II3-sulfate N-acetylgalactosaminohydrolase
KEGG reaction R12963

Equation:
Gangliotriaosylceramide-II3 sulfate + H2O <=> Lactosylceramide sulfate + N-Acetyl-D-galactosamine

Compounds:
H2O (C00001, H2O)
N-Acetyl-D-galactosamine (C01132, C8H15NO6)
Lactosylceramide sulfate (C03405, C31H56NO16SR)
Gangliotriaosylceramide-II3 sulfate (C22467, C39H69N2O21SR)

Substrate-product pairs:
N-Acetyl-D-galactosamine / Gangliotriaosylceramide-II3 sulfate (RC00049)
Lactosylceramide sulfate / Gangliotriaosylceramide-II3 sulfate (RC00049)

Pathways:
Sphingolipid metabolism (map00600)
Metabolic pathways (map01100)

Enzymes:
beta-N-acetylhexosaminidase (EC 3.2.1.52)

Orthologs:
hexosaminidase (HEXA_B, K12373): human HEXA, HEXB; Arabidopsis HEXO2, HEXO3, HEXO1
